A compound

Properties:
Formula: C14H16N2O3S2
Exact mass: 324.0602
Mol weight: 324.42
Sequence: 0 Sal  1 Cys  2 Cys
Type: NRP
Organism: Pseudomonas aeruginosa
Gene: 0-1 pchD [pae:PA4228] pchE [pae:PA4226]; 2 pchF [pae:PA4225] pchG [pae:PA4224]

Pathways:
Biosynthesis of siderophore group nonribosomal peptides (map01053)
Biosynthesis of secondary metabolites (map01110)

The compound described above: Pyochelin
KEGG compound C12037

Cross-references:
CAS: 69772-54-9
PubChem: 14192
ChEBI: 29669
PDB-CCD: 488[PDBj]
J-GLOBAL: J1.291.250A
